pyruvate to cytochrome bo oxidase electron transfer (MetaCyc pathway; reactions matched in BKMS-react)

1. pyruvate + ubiquinone + H2O = acetate + CO2 + ubiquinol
   enzyme: pyruvate dehydrogenase (quinone) (EC 1.2.5.1) [Escherichia coli K-12 poxB]
   note: previously called pyruvate:ferricytochrome-b1 oxidoreductase (ec 1.2.2.2)   ubiquinol is re-oxidized by ferricytochrome in respiratory chain; natural substrates
   ids: KEGG R03145; MetaCyc RXN-11496; BRENDA BR49235
2. 2 ubiquinol + O2 + n H+[side 1] = 2 ubiquinone + 2 H2O + n H+[side 2]
   enzyme: ubiquinol oxidase (non-electrogenic) (EC 1.10.3.11) [Arabidopsis thaliana AOX1A, AOX1B, AOX1C, AOX2, AOX3, AOX4];  (EC 1.11.1); peroxidase (EC 1.11.1.7) [Homo sapiens EPX, LPO; Mus musculus Epx, Lpo; Arabidopsis thaliana PER10, PER11, PER12, PER13, PER14, PER15, PER16, PER17, PER18, PER19, PER1, PER20]; ubiquinol oxidase (H+-transporting) (EC 7.1.1.3) [Escherichia coli K-12 appB, appC, cyoB]; menaquinol oxidase (H+-transporting) (EC 7.1.1.5); quinol oxidase (electrogenic, proton-motive force generating) (EC 7.1.1.7) [Escherichia coli K-12 cydA, cydB, cydX; Bacillus subtilis subsp. subtilis str. 168 cydA, cydB]
   note: natural substrates
   ids: MetaCyc RXN-19778,RXN-21817,RXN-6883,RXN0-5266,RXN0-5268; BRENDA BR49581,BS424473,BS442059
Gene names in square brackets are Swiss-Prot proteins with that EC number.